Organism: Homo sapiens
Source: PhosphoSitePlus regulatory sites

Modified sites with a known effect (3):
- S124 phosphorylation: NIVHGSGsQLFDHVA | domain Hexokinase_1 | function: enzymatic activity, induced | PMID 27153534
- S364 phosphorylation: TRLGVEPsDDDCVSV | domain Hexokinase_2 | function: enzymatic activity, induced | PMID 27153534
- Y732 phosphorylation: YDRLVDEySLNAGKQ | domain Hexokinase_2 | function: protein conformation; enzymatic activity, induced | process: cell motility, induced; cell growth, induced | note: promote cell migration and invasion; tumour incidence and metastasis | PMID 28054552

Protein: HK1 (hexokinase 1)
Protein type: Carbohydrate Metabolism - amino sugar and nucleotide sugar; Carbohydrate Metabolism - fructose and mannose; Carbohydrate Metabolism - galactose; Carbohydrate Metabolism - glycolysis and gluconeogenesis; Carbohydrate Metabolism - starch and sucrose; EC 2.7.1.1; Kinase, other; Mitochondrial
UniProt: P19367
